MNXR135444: oxidized polyvinyl alcohol hydrolase

Reaction: acetate = H2O
Not balanced or not checked.
Compounds:
- acetate (MNXM26; chebi:30089), C2H3O2, charge -1, SMILES CC(=O)[O-]
- H2O (WATER; mnx:WATER), H2O, charge 0, SMILES [H]O[H]
EC numbers: 3.5.1.41 (chitin deacetylase); 3.5.1.89 (N-acetylglucosaminylphosphatidylinositol deacetylase)

The same reaction in each source database:
- ModelSEED rxn06997 (oxidized polyvinyl alcohol hydrolase; RXN-11317.c): H2O = Acetate
- ModelSEED rxn21630 (oxidized polyvinyl alcohol hydrolase; RXN-11317.p): H2O = Acetate
